Kinetic measurements of one enzymatic reaction
Clarkia breweri: salicylate 1-O-methyltransferase (EC 2.1.1.274), SAMT (Q9SPV4). Source: Structural basis for substrate recognition in the salicylic acid carboxyl methyltransferase family (PMID 12897246).
  - forward direction; rate law Michaelis-Menten; recombinant; pH 7.5, 25 °C; kcat 0.092 ± 0.0077 s^-1, kcat/Km(Salicylate) 4000 M^-1 s^-1, Km(Salicylate) 2.3e-05 ± 6.3e-06 M, concentration(unknown compound) 2.5e-06 to 1.3e-05 M, concentration(S-Adenosyl-L-methionine) 0.002 M, concentration(Salicylate) 0 to 0.0001 M

Reaction: S-Adenosyl-L-methionine + Salicylate <-> S-Adenosyl-L-homocysteine + Methyl salicylate (SABIO-RK)